MNXR181681: aldehyde dehydrogenase [NAD(P)+]

Reaction: eicosanoate (MNXM2976) + NADPH (MNXM738702) = abieta-7,13-dien-18-al (MNXM490943) + NADP(+) (MNXM5) + H2O (WATER)
Not balanced or not checked.
EC numbers: 1.2.1.5 (aldehyde dehydrogenase [NAD(P)(+)])

The same reaction in each source database:
- ModelSEED rxn36363 (aldehyde dehydrogenase [NAD(P)+]; ALDEHYDE-DEHYDROGENASE-NADORNOP+-RXN.c.metaexp.ARACHIDIC_ACID_CPD-8693_NADP_NADPH; ALDH; aldehyde:NAD(P)+ oxidoreductase): H2O + NADP + 8 H+ + Abietal = NADPH + Arachidic acid
